Pathway: oxidative phosphorylation
Organism: Nothoprocta perdicaria (Chilean tinamou) (Crypturus perdicarius)

Class: Energy metabolism

Member: Cytochrome c oxidase subunit 1, gene MT-CO1, UniProt O03539, EC 7.1.1.9
  4 Fe(II)-[cytochrome c] + O2 + 8 H(+)(in) => 4 Fe(III)-[cytochrome c] + 2 H2O + 4 H(+)(out) [RHEA:11436]
  Cofactors: heme, Cu cation
  Location: Mitochondrion inner membrane; Multi-pass membrane protein
  Evidence for the pathway: by similarity
